Caption: Calculated catalytic cycle and energetics of AsqJ. a The first part of the reaction cycle, comprising oxygen activation, decarboxylation of αKG, and two subsequent PCET reaction steps. b The second part of the reaction involving epoxidation of the substrate. All energies refer to free energies calculated in the quintet state at B3LYP-D3/def2-TZVP/ε = 4 level of theory with vibrational and entropic corrections at the B3LYP-D3/def2-SV(P)/ε = 4 level. Barriers are obtained from reaction pathway optimizations (Methods). See also Supplementary Movies and , and Supplementary Figs. and for the optimized intermediate structures. Free energy profiles along the triplet surface are shown in Supplementary Figs. and
Paper: Catalytic mechanism and molecular engineering of quinolone biosynthesis in dioxygenase AsqJ. Sophie L. Mader, et al. Nat Commun. 2018;9:1168. PMC5862883, F2
Pathway figure: Calculated catalytic cycle and energetics of AsqJ
